Schematic showing the sources of NADPH in the mitochondrial matrix
The Contribution of Nicotinamide Nucleotide Transhydrogenase to Peroxide Detoxification Is Dependent on the Respiratory State and Counterbalanced by Other Sources of NADPH in Liver Mitochondria. Juliana Aparecida Ronchi, et al. J Biol Chem. 2016 Sep 16;291(38):20173-20187. PMC5025700, FIGURE 1

Schematic showing the sources of NADPH in the mitochondrial matrix. This schematic depicts the simplified intermediary oxidative catabolism of energy substrates via the mitochondrial Krebs cycle. NADP+ is reduced into NADPH during the oxidation of the substrates isocitrate (Isoc), malate (Mal), and glutamate (Glut) via IDH2, MEs, and GDH, respectively. In addition, NADPH is also a product of the forward reaction of NNT, an enzyme located in the IMM, whose activity is dependent on the NAD redox state and the electrochemical potential across the IMM. Enzymes that regenerate NADPH are shown in red, and their oxidative reactions are indicated by blue arrows. Two isoforms of ME occur in mitochondria and can reduce NADP+; one is specific for the NADP coenzyme only. The GDH reaction is coupled to either NAD+ or NADP+ reduction. Pyruvate (Pyr), malate, and glutamate, shown in bold, are exogenous substrates used to support mitochondrial energy metabolism during most of the experiments in this study. Dashed lines represent the aspartate transamination reaction that consumes glutamate to form and feed α-ketoglutarate (α-Kg) into the Krebs cycle, which is canonically a principal entry pathway for glutamate carbon skeleton. Other abbreviations used are as follows: Ac-CoA, acetyl-coenzyme A; Citr, citrate; Succ-CoA, succinyl-coenzyme A; Succ, succinate; OAA, oxaloacetate; Asp, aspartate. For simplicity, fluxes through other Krebs cycle enzymes, such as citrate synthase and aconitase, can be equally important to NADPH supply via a putative pathway but are not depicted.
